A lipid-related gene of Danio rerio (LIPID MAPS Proteome Database).

Function: Receptor for retinoic acid. Retinoic acid receptors bind as heterodimers to their target response elements in response to their ligands, all-trans or 9-cis retinoic acid, and regulate gene expression in various biological processes. The rar/rxr heterodimers bind to the retinoic acid response elements (RARE) composed of tandem 5'-AGGTCA-3' sites known as DR1-DR5. The high affinity ligand for rxrs is 9-cis retinoic acid (By similarity).
Similarity: Belongs to the nuclear hormone receptor family. NR2 subfamily.
Similarity: Contains 1 nuclear receptor DNA-binding domain.
Subcellular Location: Nucleus {ECO:0000255 PROSITE- ProRule:PRU00407}.
Subunit: Homodimer (By similarity). Heterodimer; with a rar molecule (By similarity). Binds DNA preferentially as a rar/rxr heterodimer (By similarity). Heterodimerizes with rarga.
Tissue Specificity: Shows uniform expression from the blastula to mid-gastrula stages. At 12 hours post-fertilization (hpf), expressed ubiquitously but more weakly. At 24 hpf, restricted to the ventral diencephalon, pharangeal endoderm and trunk and tail mesoderm; mesoderm expression is in medial cells of each somite along the dorsoventral axis, forming stripes. At 48 hpf, expressed in forebrain, eye, midbrain and anterior hindbrain.
GO function: 9-cis retinoic acid receptor activity (NAS); sequence-specific DNA binding (IEA); steroid hormone receptor activity (IEA); zinc ion binding (IEA)
GO process: negative regulation of transcription, DNA-templated (IDA); regulation of transcription from RNA polymerase III promoter (IDA); retinoic acid receptor signaling pathway (NAS); transcription from RNA polymerase III promoter (IDA)
GO component: nucleus (IEA)
Domains: Nuclear hormone receptor, ligand-binding; Nuclear hormone receptor, ligand-binding, core; Nuclear/hormone receptor activator site AF-1; Retinoid X receptor/HNF4; Steroid hormone receptor; Zinc finger, NHR/GATA-type; Zinc finger, nuclear hormone receptor-type

This is rxrbb, retinoid x receptor, beta b (Danio rerio).